Tetrahydrofolate interconversion in Thermosipho africanus (strain TCF52B)

Class: One-carbon metabolism

Member: Formate--tetrahydrofolate ligase, gene fhs (THA_555), UniProt B7IG29, EC 6.3.4.3
  (6S)-5,6,7,8-tetrahydrofolate + formate + ATP = (6R)-10-formyltetrahydrofolate + ADP + phosphate [RHEA:20221]
  Evidence for the pathway: by sequence model
Member: Bifunctional protein FolD, gene folD (THA_201), UniProt B7IF42, EC 1.5.1.5, 3.5.4.9
  (6R)-5,10-methylene-5,6,7,8-tetrahydrofolate + NADP(+) = (6R)-5,10-methenyltetrahydrofolate + NADPH [RHEA:22812]
  (6R)-5,10-methenyltetrahydrofolate + H2O = (6R)-10-formyltetrahydrofolate + H(+) [RHEA:23700]
  Evidence for the pathway: by sequence model
Member: Serine hydroxymethyltransferase, gene glyA (THA_1054), UniProt B7IHE6, EC 2.1.2.1
  (6R)-5,10-methylene-5,6,7,8-tetrahydrofolate + glycine + H2O = (6S)-5,6,7,8-tetrahydrofolate + L-serine [RHEA:15481]
  Cofactors: pyridoxal 5'-phosphate
  Location: Cytoplasm
  Evidence for the pathway: by sequence model
